STAC: innate immunity interactions
Curated in InnateDB. Organism: Homo sapiens.

- APP physically associates with STAC (physical association). protein array, PMID 21832049